Relations of Homo sapiens CSK in INOH, through Pathway Commons
These relations were computed from reaction records, so a cited paper may support only one of the underlying steps. Where INOH names a whole class, such as kinases, every member is listed, tested or not.

CSK changes the state of AKT1 [PMID 13678960, 15996891, 16303314]; AKT2 [PMID 13678960, 15996891, 16303314]; AKT3 [PMID 13678960, 15996891, 16303314].
CSK controls phosphorylation of AKT1 [PMID 15996891, 16303314]; AKT2 [PMID 15996891, 16303314]; AKT3 [PMID 15996891, 16303314].